Target: CER1
Organism: Homo sapiens
Identifier: O95813
Protein name: Cerberus

Regulation collected from pathway and interaction resources:
1. CTNNB1 (Catenin beta-1) induces transcription of CER1 [TFactS; PMID 10525541]

Intercellular roles and location: extracellular, ligand, ligand regulator, secreted